Organism: Homo sapiens

Regulation collected from pathway and interaction resources:
- ATM (Serine-protein kinase ATM) acts on [this gene product] [SPIKE; PMID 20164059]
- Signalling regulators without a cited paper, each acts on [this gene product]: CDK2 [HPRD, PhosphoSite, iPTMnet, phosphoELM]
- Phosphorylation at Ser613 by CDK2 [HPRD, PhosphoSite, phosphoELM]
- Phosphorylation at Ser618 by CDK2 [PhosphoSite, phosphoELM]
- Phosphorylation at Ser795 by CDK2 [HPRD, PhosphoSite]
- Phosphorylation at Thr796 by CDK2 [HPRD, PhosphoSite]
- Binding partners, no direction known: SRRT [ELM, HINT; PMID 28297668, 36002457, 37329882, 29298432, 33961781]

Intercellular roles and location: intracellular

Target: ZC3H18
Identifier: Q86VM9
Protein name: Zinc finger CCCH domain-containing protein 18